ALX3: pathway-derived functional interactions
Reactome functional interaction network. Organism: Homo sapiens.

- ALX3 inhibits (-) and is acted on by [activation, inhibition] CREB1, CTNNB1, EDN1, EDN3, EDNRB, LEF1, MITF, SOX10.
- ALX3 is acted on by [activation] PAX3.
- ALX3 is functionally linked, without direction, to [same reaction] FOXD3, SOX2.